Organism: Hydrogenobaculum sp. (strain Y04AAS1)

Member: Glycerol-3-phosphate acyltransferase, gene plsY (HY04AAS1_1187), UniProt B4U9R1, EC 2.3.1.275
  an acyl phosphate + sn-glycerol 3-phosphate = a 1-acyl-sn-glycero-3-phosphate + phosphate [RHEA:34075]
  Location: Cell inner membrane; Multi-pass membrane protein
  Evidence for the pathway: by sequence model

Pathway: phospholipid metabolism (lipid metabolism) in Hydrogenobaculum sp. (strain Y04AAS1).
